Organism: Homo sapiens

Regulation collected from pathway and interaction resources:
[this gene product] ([this gene product]) acts on [this gene product] [CellChatDB; PMID 32694982, 35253643]

Intercellular roles and location: adhesion, cell adhesion, cell surface, cell surface ligand, extracellular, intracellular, plasma membrane transmembrane, receptor, transmembrane, transmembrane predicted

Target: PCDHB16
Identifier: Q9NRJ7
Protein name: Protocadherin beta-16